Tyrosine, Tryptophan, and Phenylalanine Metabolism in an organism that the file does not name
Subsystem of OptFlux repository model iLB1027, a genome-scale metabolic model of an organism that the file does not name. It holds 6 reactions and 7 genes.
The model file names no subsystems; reactions are grouped by the subsystem or pathway that their identifiers have in BiGG, VMH, KEGG or MetaCyc, so a group may be only a fragment of its pathway.

- H+ + 1-(2-Carboxyphenylamino)-1-deoxy-D-ribulose 5-phosphate <-> CO2 + Indoleglycerol phosphate + H2O in the cytoplasm. indole-3-glycerol-phosphate synthase (EC 4.1.1.48), encoded by G_305875.
- Indoleglycerol phosphate + L-Serine -> D-Glyceraldehyde 3-phosphate + L-Tryptophan + H2O in the cytoplasm. tryptophan synthase (indoleglycerol phosphate) (EC 4.2.1.20), encoded by G_307018.
- Indole + L-Serine -> L-Tryptophan + H2O in the cytoplasm. tryptophan synthase (serine hydro-lyase) (EC 4.2.1.122, 4.2.1.20), encoded by G_307018.
- 2-Dehydro-3-deoxy-D-arabino-heptonate 7-phosphate -> 3-Dehydroquinate + Phosphate in the chloroplast. 3-dehydroquinate synthase (EC 4.2.3.4), encoded by G_300092 or G_304935.
- L-Tyrosine + 2-Oxoglutarate <-> L-Glutamate + 3-(4-Hydroxyphenyl)pyruvate in the cytoplasm. Tyrosine transamininase (EC 2.6.1.1, 2.6.1.5, 2.6.1.57), encoded by G_309645.
- Anthranilate + 5-Phospho-alpha-D-ribose 1-diphosphate -> Diphosphate + N-(5-Phospho-D-ribosyl)anthranilate in the cytoplasm. anthranilate phosphoribosyltransferase (EC 2.4.2.18), encoded by G_300387 or G_300429.